MNXR155272: CDP-choline: diacylglycerol choline phosphotransferase (18:1(9Z)/18:0)

Reaction: 1,2-Diacyl-sn-glycerol(18:1(9Z)/18:0) + CDP-choline = Phosphatidylcholine(18:1(9Z)/18:0) + CMP
Not balanced or not checked.
Compounds:
- 1,2-Diacyl-sn-glycerol(18:1(9Z)/18:0) (MNXM1091544; biggM:12dgr1819Z180)
- CDP-choline (MNXM1103046; chebi:58779), C14H25N4O11P2, charge -1, SMILES C[N+](C)(C)CCOP(=O)([O-])OP(=O)([O-])OC[C@H]1O[C@@H](N2C=CC(N)=NC2=O)[C@H](O)[C@@H]1O
- Phosphatidylcholine(18:1(9Z)/18:0) (MNXM1093765; biggM:pc1819Z180)
- CMP (MNXM1103302; chebi:60377), C9H12N3O8P, charge -2, SMILES NC1=NC(=O)N([C@@H]2O[C@H](COP(=O)([O-])[O-])[C@@H](O)[C@H]2O)C=C1

The same reaction in each source database:
- BiGG CHOPT_OLE_STC_c (CDP-choline: diacylglycerol choline phosphotransferase (18:1(9Z)/18:0)): CMP C9H12N3O8P + H+ + Phosphatidylcholine(18:1(9Z)/18:0) = CDPcholine C14H25N4O11P2 + 1,2-Diacyl-sn-glycerol(18:1(9Z)/18:0)
